Pathway figure: The biosynthesis and degradation of glycine
Paper: The glycine deportation system and its pharmacological consequences. Diren Beyoğlu, et al. Pharmacol Ther. ;135(2):151-167. PMC3665358, F1
Possible Homo sapiens genes, matched automatically to the figure's text: LDHB, LDHA, LDHC, SHMT1, MFAP1

Caption: The biosynthesis and degradation of glycine. Glycine (GLY) is synthesized from serine (SER) by serine hydroxymethyltransferase (SHMT) using tetrahydrofolate (THF) as cofactor and generating 5,10-methylene-tetrahydrofolate (5,10-MeTHF) and water. GLY is also synthesized de novo from CO2 and by the glycine cleavage system that uses 5,10-MeTHF and NADH and generates THF and NAD+. GLY is metabolically removed by three pathways, specifically the SHMT-mediated synthesis of SER by SHMT, the reverse of the synthetic pathway; the conversion to CO2 and by the glycine cleavage system, utilizing NAD+ and generating NADH, the reverse of the synthetic pathway; and a minor pathway to glyoxylate catalyzed by D-amino acid oxidase (DAAO), and the resulting glyoxylate converted to oxalate by lactate dehydrogenase (LDH), using NAD+ and generating NADH. GLY is also removed by the glycine deportation system by acylation with benzoyl-CoA, yielding N-benzoylglycine (hippuric acid; HA), which is irreversibly excreted into urine. GLY deportation is the only truly irreversible reaction of GLY homeostasis.
